SLC25A3 (solute carrier family 25 (mitochondrial carrier; phosphate carrier), member 3)
Signalling relations curated in SPIKE. Organism: Homo sapiens.

Interacts with: TNFRSF1A (Y2H) [PMID 14743216, 17145710]; TNFRSF1B (Y2H) [PMID 14743216, 17145710]; GRB2 (Y2H) [PMID 17145710]; TRADD (Y2H) [PMID 14743216, 17145710]; RIPK3 (Y2H) [PMID 14743216, 17145710]; MPRIP [PMID 14743216]; EGFR (Y2H) [PMID 17145710]